IL6 classical and trans-signaling activation pathways
Interleukin-6 Modulation in Ovarian Cancer Necessitates a Targeted Strategy: From the Approved to Emerging Therapies. Hina Amer, et al. Cancers (Basel). 2024 Dec;16(24). PMC11674514, F1

IL6 classical and trans-signaling activation pathways. Membrane-bound IL6 receptors (mbIL6R) are present in immune cells. mbIL6R are cleaved by A Disintegrin and Metalloproteinases-10 (ADAM10) or ADAM17 and shed as soluble IL6 receptors (sIL6R) shedding of mbIL6R. Membrane-bound Glycoprotein-130 (mbGp130) is ubiquitously expressed by all cells. Soluble Gp-130 (sGp130) is formed by shedding of mbGp130. IL6 binds to (1) mbIL6R to activate the classical signaling pathway, (2) sIL6R to initiate the trans-signaling pathway, or (3) trans-presented by dendritic cells (DCs) through mbIL6R. Classical signaling and trans-signaling initiate the same signaling cascade; however, due to diversity in cellular presentation, they have an anti-inflammatory or pro-inflammatory effect, respectively [16]

Text mining of the figure suggests these Homo sapiens genes: IL6, ADAM17, ADAM10
